MNXR189513: Succinyl Coenzyme A:Glycine C-Succinyl-Transferase (Decarboxylating)

Reaction: succinyl-CoA + H(+) + glycine = 2-amino-3-oxoadipic acid + CoA
Mass and charge balanced.
EC numbers: 2.3.1.37 (5-aminolevulinate synthase)

The same reaction in each source database:
- BiGG r0196 (Succinyl Coenzyme A:Glycine C-Succinyl-Transferase (Decarboxylating)): Coenzyme A + 2-Amino-3-Oxoadipate = Glycine + Succinyl-CoA
- ModelSEED rxn00600 (Succinyl-CoA:glycine C-succinyl-transferase(decarboxylating)): Glycine + Succinyl-CoA = CoA + 2-Amino-3-oxoadipate
- VMH r0196: Glycine + Succinyl-CoA => Coenzyme A + 2-Amino-3-oxoadipate
